Operon: Fix, redox process (PW001876)

Organism: Escherichia coli K-12 MG1655
Source: ECMDB

Proteins
DNA-directed RNA polymerase subunit alpha (rpoA, b3295, P0A7Z4); DNA-directed RNA polymerase subunit beta (rpoB, b3987, P0A8V2); DNA-directed RNA polymerase subunit beta' (rpoC, b3988, P0A8T7); Isoleucyl-tRNA synthetase (ileS, b0026, P00956); Superoxide dismutase [Fe] (sodB, b1656, P0AGD3)